Class: transporter

Ligands:
- glycochenodeoxycholic acid (binding; pKi 5.2; human; PMID 12404239)

Target: ABCB11
Family: ABCB subfamily
Genes: human ABCB11; mouse Abcb11; rat Abcb11